MNXR193495: reaction in the MetaNetX namespace

Reaction: dTDP-beta-L-rhamnose + alpha-L-Rha-(1->2)-alpha-D-Gal-(1->3)-alpha-D-GlcNAc-PP-Und = alpha-L-Rha-(1->2)-alpha-L-Rha-(1->2)-alpha-D-Gal-(1->3)-alpha-D-GlcNAc-PP-Und + dTDP + H(+)
Mass and charge balanced.
Compounds:
- dTDP-beta-L-rhamnose (MNXM1106112; chebi:57510), C16H24N2O15P2, charge -2, SMILES CC1=CN([C@H]2C[C@H](O)[C@@H](COP(=O)([O-])OP(=O)([O-])O[C@H]3O[C@@H](C)[C@H](O)[C@@H](O)[C@H]3O)O2)C(=O)NC1=O
- alpha-L-Rha-(1->2)-alpha-D-Gal-(1->3)-alpha-D-GlcNAc-PP-Und (MNXM1132528; metacycM:CPD-23788), C75H123NO21P2, charge -2, SMILES CC(=O)N[C@H]1[C@@H](OP(=O)([O-])OP(=O)([O-])OC/C=C(/C)CC/C=C(/C)CC/C=C(/C)CC/C=C(/C)CC/C=C(/C)CC/C=C(/C)CC/C=C(/C)CC/C=C(/C)CC/C=C(\C)CC/C=C(\C)CCC=C(C)C)O[C@H](CO)[C@@H](O)[C@@H]1O[C@H]1O[C@H](CO)[C@H](O)[C@H](O)[C@H]1O[C@@H]1O[C@@H](C)[C@H](O)[C@@H](O)[C@H]1O
- alpha-L-Rha-(1->2)-alpha-L-Rha-(1->2)-alpha-D-Gal-(1->3)-alpha-D-GlcNAc-PP-Und (MNXM1132529; metacycM:CPD-23789), C81H133NO25P2, charge -2, SMILES CC(=O)N[C@H]1[C@@H](OP(=O)([O-])OP(=O)([O-])OC/C=C(/C)CC/C=C(/C)CC/C=C(/C)CC/C=C(/C)CC/C=C(/C)CC/C=C(/C)CC/C=C(/C)CC/C=C(/C)CC/C=C(\C)CC/C=C(\C)CCC=C(C)C)O[C@H](CO)[C@@H](O)[C@@H]1O[C@H]1O[C@H](CO)[C@H](O)[C@H](O)[C@H]1O[C@@H]1O[C@@H](C)[C@H](O)[C@@H](O)[C@H]1O[C@@H]1O[C@@H](C)[C@H](O)[C@@H](O)[C@H]1O
- dTDP (MNXM152; chebi:58369), C10H13N2O11P2, charge -3, SMILES CC1=CN([C@H]2C[C@H](O)[C@@H](COP(=O)([O-])OP(=O)([O-])[O-])O2)C(=O)NC1=O
- H(+) (MNXM1; mnx:PROTON), H, charge 1, SMILES [H+]
EC numbers: 2.4.1

The same reaction in each source database:
- MetaCyc RXN-21885: dTDP-beta-L-rhamnose + alpha-L-Rha-(1->2)-alpha-D-Gal-(1->3)-alpha-D-GlcNAc-PP-Und => dTDP + alpha-L-Rha-(1->2)-alpha-L-Rha-(1->2)-alpha-D-Gal-(1->3)-alpha-D-GlcNAc-PP-Und + H+
